L-tryptophan degradation via kynurenine pathway in Pseudomonas fluorescens

Class: Amino-acid degradation

Sub-pathway: L-kynurenine from L-tryptophan
Step 1 of 2: Tryptophan 2,3-dioxygenase, gene kynA, UniProt Q84HF6, EC 1.13.11.11
  L-tryptophan + O2 = N-formyl-L-kynurenine [RHEA:24536]
  Cofactors: heme
  Function: Heme-dependent dioxygenase that catalyzes the oxidative cleavage of the L-tryptophan (L-Trp) pyrrole ring and converts L-tryptophan to N-formyl-L-kynurenine. Catalyzes the oxidative cleavage of the indole moiety (By similarity). Required for synthesis of the siderophore quinolobactin (PubMed:15066027).
  Evidence for the pathway: experimental (PMID:15066027)
Step 2 of 2: Kynurenine formamidase, gene kynB, UniProt Q84HF4, EC 3.5.1.9
  N-formyl-L-kynurenine + H2O = L-kynurenine + formate + H(+) [RHEA:13009]
  Cofactors: Zn(2+)
  Evidence for the pathway: experimental (PMID:15066027)
